PLA2G3: pathway-derived functional interactions
Reactome functional interaction network. Organism: Homo sapiens.

- PLA2G3 is inhibited by (-) [inhibition] PLA2R1.